Cholesterol
Cricetulus griseus, Comparative Toxicogenomics Database, MeSH D002784

Cholesterol results in decreased activity of protein:
- HMGCR (PMID 10561571)

Interactions in context:
- [25-hydroxycholesterol co-treated with Cholesterol] promotes the reaction [SCAP protein binds to INSIG1 protein] (PMID 19716478)
- [25-hydroxycholesterol co-treated with Cholesterol] affects the localization of SCAP protein (PMID 27324795)
- [25-hydroxycholesterol co-treated with Cholesterol] results in decreased glycosylation of SCAP protein (PMID 19716478)
